Fructose and mannose metabolism in Yarrowia lipolytica CLIB122
Subsystem of OptFlux repository model iYali4, a genome-scale metabolic model of Yarrowia lipolytica CLIB122. It holds 11 reactions and 10 genes.

1. D-fructose 1-phosphate D-glyceraldehyde-3-phosphate-lyase, EC 4.1.2.13
   D-fructose 1-phosphate_C6H13O9P <-> D-glyceraldehyde_C3H6O3 + dihydroxyacetone phosphate_C3H5O6P  (cytoplasm)
   Genes: YALI0E26004g

2. D-sorbitol dehydrogenase (D-fructose producing), EC 1.1.1.14
   NAD_C21H27N7O14P2 + D-glucitol_C6H14O6 -> H+_p+1 + NADH_C21H29N7O14P2 + D-fructose_C6H12O6  (cytoplasm)
   Genes: YALI0E12463g

3. hexokinase (D-fructose:ATP), EC 2.7.1.1
   ATP_C10H16N5O13P3 + D-fructose_C6H12O6 <-> H+_p+1 + ADP_C10H15N5O10P2 + D-fructose 6-phosphate_C6H11O9P  (cytoplasm)
   Genes: YALI0B22308g

4. mannose-1-phosphate guanylyltransferase, EC 2.7.7.13
   H+_p+1 + GTP_C10H16N5O14P3 + D-mannose 1-phosphate_C6H13O9P -> diphosphate_H4O7P2 + GDP-alpha-D-mannose_C16H23N5O16P2  (cytoplasm)
   Genes: YALI0C06490g

5. mannitol dehydrogenase, EC 1.1.1.138
   NADP(+)_C21H28N7O17P3 + D-mannitol <-> H+_p+1 + NADPH_C21H30N7O17P3 + D-fructose_C6H12O6  (cytoplasm)
   Genes: YALI0B16192g

6. 6-phosphofructo-2-kinase, EC 2.7.1.105
   ATP_C10H16N5O13P3 + D-fructose 6-phosphate_C6H11O9P -> H+_p+1 + ADP_C10H15N5O10P2 + beta-D-fructose 2,6-bisphosphate_C6H10O12P2  (cytoplasm)
   Genes: YALI0F27885g or YALI0D21010g

7. fructose-2,6-bisphosphate 2-phosphatase, EC 3.1.3.46
   H2O_H2O + beta-D-fructose 2,6-bisphosphate_C6H10O12P2 -> phosphate_H3O4P + D-fructose 6-phosphate_C6H11O9P  (cytoplasm)
   Genes: YALI0E17633g

8. mannose-6-phosphate isomerase, EC 5.3.1.8
   D-mannose 6-phosphate_C6H13O9P <-> D-fructose 6-phosphate_C6H11O9P  (cytoplasm)
   Genes: YALI0B18348g

9. hexokinase (D-mannose:ATP), EC 2.7.1.1
   ATP_C10H16N5O13P3 + D-mannose_C6H12O6 -> H+_p+1 + ADP_C10H15N5O10P2 + D-mannose 6-phosphate_C6H13O9P  (cytoplasm)
   Genes: YALI0B22308g

10. phosphomannomutase, EC 5.4.2.8
   D-mannose 1-phosphate_C6H13O9P <-> D-mannose 6-phosphate_C6H13O9P  (cytoplasm)
   Genes: YALI0D13112g

11. L-sorbitol dehydrogenase (L-sorbose-producing), EC 1.1.1.289
   NAD_C21H27N7O14P2 + L-glucitol_C6H14O6 -> H+_p+1 + NADH_C21H29N7O14P2 + L-sorbose_C6H12O6  (cytoplasm)
   Genes: YALI0E12463g

Genes: YALI0F27885g, YALI0D21010g, YALI0E26004g, YALI0E12463g, YALI0E17633g, YALI0B22308g, YALI0C06490g, YALI0B18348g, YALI0D13112g, YALI0B16192g